Subunit: ASIC2
Organism: Homo sapiens

Complexes listed under this subunit:
1. ASIC2 x3 [PDB; PDB:6l6p]